# HTH-type transcriptional regulator TdcA (tdcA, b3118, UniProt P0ACQ7)

Organism: Escherichia coli K-12 MG1655
General function: transcription, DNA-templated
Specific function: Transcriptional activator for the tdcABCDE operon.

## Gene Ontology
Function: bacterial-type RNA polymerase core promoter proximal region sequence-specific DNA binding; cytoplasm; L-threonine catabolic process to propionate; positive regulation of transcription, DNA-templated; sequence-specific DNA binding transcription factor activity; transcription, DNA-templated